Organism: not recorded

Reactions catalysed:
Dopamine + Ascorbic acid + Oxygen => Norepinephrine + Dehydroascorbate + Water

Enzyme or complex: Dopamine beta-hydroxylase (dbh, UniProt B3DGL8)